abhd12, abhydrolase domain containing 12 (Danio rerio)
======================================================

Lipid-related gene in the LIPID MAPS Proteome Database (LMP012207). Gene ID 767657. UniProt Q08C93.

Synonyms: zgc:153367
Alternate names: monoacylglycerol lipase ABHD12; abhydrolase domain-containing protein 12
EC Number: 3.1.1.23
Catalytic Activity: Hydrolyzes glycerol monoesters of long-chain fatty acids.
Function: Lysophosphatidylserine (LPS) lipase, that plays a key role in the central nervous system. Represents a major LPS lipase in the brain (By similarity). {ECO:0000250}.
Similarity: Belongs to the serine esterase family. {ECO:0000305}.
Subcellular Location: Membrane {ECO:0000250}; Single-pass membrane protein {ECO:0000250}.
GO function: acylglycerol lipase activity (IEA)
GO component: integral component of membrane (IEA)
Domains: Alpha/Beta hydrolase fold; Alpha/beta hydrolase fold-5